SMAD9 (SMAD family member 9)
Signalling relations curated in SPIKE. Organism: Homo sapiens.

Member of: R-SMAD (family)
Interacts with: MTMR10 (Y2H) [PMID 15231748]; MGAT1 (IP) [PMID 15231748, 16189514]; PELP1 (Y2H) [PMID 15231748]; RRBP1 (Y2H) [PMID 15231748]; DNAJC7 (IP) [PMID 15231748, 16189514]; E4F1 (IP) [PMID 15231748, 16189514]; TERF1 (Y2H) [PMID 15231748]; MAN1A2 (Y2H) [PMID 15231748]; CTR9 (Y2H) [PMID 15231748]; SNRNP70 (Y2H) [PMID 15231748]; ZEB2 (Y2H) [PMID 15231748]; SPTBN1 (Y2H) [PMID 15231748]; ASB2 (IP) [PMID 15231748, 16189514]; CEP135 (Y2H) [PMID 15231748]; CYP11A1 (IP) [PMID 15231748, 16189514]; TBCD (IP) [PMID 15231748, 16189514]; METAP1 (Y2H) [PMID 15231748]; CSH1 (IP) [PMID 16189514]; DSTN (IP) [PMID 15231748, 16189514]; SMAD4 (IP) [PMID 16189514]; ACVR1 (IP) [PMID 16189514]; KDM6A (Y2H) [PMID 15231748]; UBQLN1 (IP) [PMID 15231748, 16713569]; KMT2D (Y2H) [PMID 15231748]; CXXC5 (IP) [PMID 15231748, 16189514]
Interacts with: AP2A1 (IP) [PMID 15231748, 16189514]; UBE3A (IP) [PMID 16713569]; PLEC (Y2H) [PMID 15231748]; PNPLA2 (IP) [PMID 15231748, 16189514]; SF3B1 (Y2H) [PMID 15231748]; PPARD (IP) [PMID 15231748, 16189514]; VPS8 (Y2H) [PMID 15231748]; RUNX2 (IP) [PMID 16299379]; YWHAQ (IP) [PMID 15231748, 16713569]; CSH2 (Y2H) [PMID 15231748]; EIF3E (IP) [PMID 15231748, 16189514]; ZNF592 (Y2H) [PMID 15231748]; ARHGAP9 (IP) [PMID 15231748, 16189514]; LRP5 (Y2H) [PMID 15231748]; FLI1 (IP) [PMID 15231748, 16189514]; PSMD8 (IP) [PMID 15231748, 16189514]; ARNT (Y2H) [PMID 15231748]; PPP2R5E (Y2H) [PMID 15231748]; CHPF (Y2H) [PMID 15231748]; DKK1 (IP) [PMID 15231748, 16189514]; SKIC3 (Y2H) [PMID 15231748]; MCM3AP (Y2H) [PMID 15231748]; LMO4 (Y2H) [PMID 15231748]; EIF3C (IP) [PMID 15231748, 16189514]; ABTB1 (IP) [PMID 15231748, 16189514]
Interacts with: HEY1 (IP) [PMID 15231748, 16189514]; EXPH5 (Y2H) [PMID 15231748]; PHKA2 (Y2H) [PMID 15231748]; DST (Y2H) [PMID 15231748]; QARS1 (IP) [PMID 15231748, 16189514]; BAZ1A (Y2H) [PMID 15231748]; SIL1 (Y2H) [PMID 15231748]; ACTB (IP) [PMID 15231748, 16189514]; LEMD3 (Y2H) [PMID 15231748]; PIR (IP) [PMID 15231748, 16189514]; DIAPH3 (Y2H) [PMID 15231748]; HEYL (IP) [PMID 15231748, 16189514]; SMAD2 (Y2H) [PMID 15231748]; RMND5A (Y2H) [PMID 15231748]; AFF1 (Y2H) [PMID 15231748]; FTL (IP) [PMID 15231748, 16189514]; GRN (IP) [PMID 15231748, 16713569]; ASH2L (IP) [PMID 15231748, 16189514]; PABPC4 (Y2H) [PMID 15231748]; TRIM29 (IP) [PMID 15231748, 16189514]; RANBP9 (Y2H) [PMID 15231748]; MTMR11 (Y2H) [PMID 15231748]; RFX1 (Y2H) [PMID 15231748]; PSAP (IP) [PMID 15231748, 16713569]; TRIP12 (Y2H) [PMID 15231748]
Interacts with: ARID1B (Y2H) [PMID 15231748]; UBQLN4 (IP) [PMID 15231748, 16713569]; ZNF587 (IP) [PMID 15231748, 16189514]; UNC45A (Y2H) [PMID 15231748]; SECISBP2 (IP) [PMID 15231748, 16713569]; ZNF83 (Y2H) [PMID 15231748]; CLPB (Y2H) [PMID 15231748]; MACO1 (Y2H) [PMID 15231748]; UBA6 (Y2H) [PMID 15231748]; OTUB1 (IP) [PMID 15231748, 16189514]; ZSCAN4 (Y2H) [PMID 15231748]; MBD1 (IP) [PMID 16713569]; MAN1C1 (Y2H) [PMID 15231748]; EVC2 (Y2H) [PMID 15231748]; CAMSAP1 (Y2H) [PMID 15231748]; TWNK (Y2H) [PMID 15231748]; PKP2 (Y2H) [PMID 15231748]; NAGK (IP) [PMID 15231748, 16189514]; PAPPA (Y2H) [PMID 15231748]; EIF3F (IP) [PMID 15231748, 16189514]; DNAJA3 (IP) [PMID 15231748, 16713569]; RNF123 (Y2H) [PMID 15231748]; ZNF557 (IP) [PMID 15231748, 16189514]; TINAGL1 (IP) [PMID 15231748, 16189514]; VCPIP1 (Y2H) [PMID 15231748]